Organism: Homo sapiens
Source: HumanCyc (gene list; steps from MetaCyc)

Reaction steps:
1. H2O + NAD+ + IMP <=> H+ + XMP + NADH (EC 1.1.1.205)
   enzyme: inosine 5' monophosphate dehydrogenase 2, gene not recorded
   enzyme: inosine-5'-monophosphate dehydrogenase, encoded by IMPDH1; inhibited by mizoribine 5'-monophosphate (competitive); evidence: experimental, PMID 2902093, 7763314. Note: Inosine-5'-monophosphate dehydrogenase is the rate-limiting enzyme of de novo GTP biosynthesis. Two isoforms that are 84% identical at the amino acid level.exist in humans - HS02896 and HS11242 [PMID 1969416]. The protein has been purified to homogeneity and a polyclonal antibody directed against the purified protein was used to isolate both human and Chinese hamster IMP dehydrogenase cDNA clones. Only eight amino acid differred between the two proteins [PMID 2902093]. The human enzyme has been expressed in and purified from Escherichia coli [PMID 7763314]. The HS02896 gene has been assigned to chromosome 7q31.3-q32 [PMID 7896275]. Mutations in the gene cause the RP10 form of autosomal dominant retinitis pigmentosa [PMID 11875049, 11875050].
   enzyme: inosine-5'-monophosphate dehydrogenase, encoded by IMPDH2; evidence: experimental, PMID 7763314. Note: Inosine-5'-monophosphate dehydrogenase is the rate-limiting enzyme of de novo GTP biosynthesis. Two isoforms that are 84% identical at the amino acid level.exist in humans - HS02896 and HS11242 [PMID 1969416]. The HS11242 gene has been assigned to chromosome 3p21.2-->p24.2 [PMID 8098009, 9858805].The gene was cloned and shown to contain 14 exons and to be approximately 5.8 kilobases in length [PMID 7896827, 7999076]. Expression of the gene is increased more than 10-fold in activated peripheral blood T lymphocytes and is required for T cell activation [PMID 9278455]. The human enzyme has been expressed in and purified from Escherichia coli [PMID 7763314].
2. H2O + XMP + L-glutamine + ATP => diphosphate + GMP + 2 H+ + AMP + L-glutamate (EC 6.3.5.2)
   enzyme: GMP synthase [glutamine-hydrolyzing], encoded by GMPS
3. GMP + ATP <=> ADP + GDP (EC 2.7.4.8)
   enzyme: GMP kinase, encoded by GUK1; located in cytosol; evidence: experimental, PMID 8663313. Note: The human guanylate kinase (GUK) is encoded by the HS07104 gene. Although early work suggested the existence of three different gene loci coding for GUKs [PMID 177353] only one gene has been identified in the genome. Guanylate kinase enzymes have been purified from multiple organisms and tissues, including rat liver, mouse B-cell lymphoma, pig brain, bovine and human retina, human erythrocytes, and human peripheral blood lymphocytes [PMID 211390, 3024975, 8243671, 8097461, 8647247, 8663313]. A cDNA was isolated from human peripheral blood lymphocyte cDNA library and expressed in Escherichia coli as a His6 construct, and the recombinant protein was purified to homogeneity [PMID 8663313]. The gene was also cloned into a mammalian expression vector and used for transfection of BHK tk- (ts13) cells, which displayed high GMP kinase activity relative to control cells [PMID 8663313]. The chromosomal localization of of the HS07104 gene was determined to be 1q31-1q42 [PMID 8647247]. The enzyme catalyzes the phosphorylation of both GMP and dGMP [PMID 177353, 8663313]. Among the tested phosphate donors (ATP, dATP, GTP, CTP, and UTP), ATP and dATP were the best ones [PMID 3024975]. The gene lacks a subcellular targeting signal, and the enzyme was shown to be dispersed throughout the cytosol of retinal photoreceptor cells [PMID 6102093, 8647247]. It is expressed in most tissues that have been studied, with the highest levels found in heart, brain, skeletal muscle, lung, and pancreas [PMID 8663313].
4. GDP + ATP => ADP + GTP (EC 2.7.4.6)
   enzyme: Nucleoside diphosphate kinase 3, encoded by NME3
   enzyme: Nucleoside diphosphate kinase homolog 5, encoded by NME5
   enzyme: Putative nucleoside diphosphate kinase, encoded by O60361
   enzyme: Nucleoside diphosphate kinase 7, encoded by NME7
   enzyme: GDP kinase, encoded by NME1 + NME2; evidence: experimental, PMID 9924799. Note: The eukaryotic nucleoside diphosphate kinase is a hexamer composed of any combination of nucleoside diphosphate kinase A and nucleoside diphosphate kinase B subunits (most prokaryotes have a tetrameric enzyme). The subunits are encoded by the HS00300 and HS04463 genes, respectively, both of which are located on chromosome 17 [PMID 1988104, 8406509, 7685630, 8270257]. The enzyme is expressed ubiquitously [PMID 11998956]. The enzyme is multifunctional, and catalyzes the following biochemical reactions [PMID 12009894]: (1) Phosphotransferring activity from mainly ATP to cognate NDPs generating nucleoside triphosphates (NTPs). (2) Autophosphorylation activity from ATP and GTP. (3) Protein kinase (phosphotransferring) activity phosphorylating proteins such as myelin basic protein. Both subunits have been cloned, expressed in E. coli, and purified to homogeneity [PMID 9488696]. nucleoside diphosphate kinase A has been crystallized [PMID 11835509]. While NDP kinase can function to provide NTPs as a housekeeping enzyme, it also has some other functions. NDK-A and -B were shown to be identical to the tumor suppressor proteins nm23-H1 and nm23-H2, respectively. The proteins have been demonstrated to be powerful metastasis suppressors [PMID 2509941, 7916650, 9513729, 11776896, 11319942, 11918081]. In addition, the proteins may play a role in signal transduction [PMID 12848342, 12848341]. The enzyme has been found as a key molecule in breast tumor angiogenesis [PMID 18851697]. Mutations in the genes were linked to several types of tumors [PMID 2015608, 11960382, 12452062, 12174914, 12405283, 12137595].
   enzyme: nucleoside diphosphate kinase B-like, gene not recorded
   enzyme: nucleoside diphosphate kinase, encoded by NME4; located in mitochondrion; evidence: experimental, PMID 9098850. Note: Nucleotide diphosphate (NDP) kinases are ubiquitious hexameric enzymes that catalyze the exchange of γ phosphates between nucleoside di and triphosphates. They all have a conserved histidine residue that is transiently phosphorylated during the catalytic reaction [PMID 9099850]. These enzymes play a vital role in maintaining a balance in cellular nucleoside phosphates. NDP kinases are localized to different cellular compartments. This novel enzyme was discovered by screening a human gastric cDNA library. It was found to localize to the mitochondria where it is associated with the mitochondrial membrane [PMID 10799505]. It may play a role in maintaining nucleoside phosphates for proper mitchondrial function.
   enzyme: Nucleoside diphosphate kinase 6, encoded by NME6
5. GDP + a reduced thioredoxin => dGDP + an oxidized thioredoxin + H2O (EC 1.17.4.1)
   enzyme: GDP reductase, encoded by RRM1 + RRM2; cofactors: binuclear non-heme iron cluster; located in cytosol
6. dGDP + ATP => dGTP + ADP (EC 2.7.4.6)
   enzyme: Putative nucleoside diphosphate kinase, encoded by O60361
   enzyme: Nucleoside diphosphate kinase 7, encoded by NME7
   enzyme: Nucleoside diphosphate kinase homolog 5, encoded by NME5
   enzyme: Nucleoside diphosphate kinase 3, encoded by NME3
   enzyme: nucleoside diphosphate kinase, encoded by NME4; located in mitochondrion; evidence: experimental, PMID 9098850. Note: Nucleotide diphosphate (NDP) kinases are ubiquitious hexameric enzymes that catalyze the exchange of γ phosphates between nucleoside di and triphosphates. They all have a conserved histidine residue that is transiently phosphorylated during the catalytic reaction [PMID 9099850]. These enzymes play a vital role in maintaining a balance in cellular nucleoside phosphates. NDP kinases are localized to different cellular compartments. This novel enzyme was discovered by screening a human gastric cDNA library. It was found to localize to the mitochondria where it is associated with the mitochondrial membrane [PMID 10799505]. It may play a role in maintaining nucleoside phosphates for proper mitchondrial function.
   enzyme: dGDP kinase, encoded by NME1 + NME2; evidence: experimental, PMID 9924799. Note: The eukaryotic nucleoside diphosphate kinase is a hexamer composed of any combination of nucleoside diphosphate kinase A and nucleoside diphosphate kinase B subunits (most prokaryotes have a tetrameric enzyme). The subunits are encoded by the HS00300 and HS04463 genes, respectively, both of which are located on chromosome 17 [PMID 1988104, 8406509, 7685630, 8270257]. The enzyme is expressed ubiquitously [PMID 11998956]. The enzyme is multifunctional, and catalyzes the following biochemical reactions [PMID 12009894]: (1) Phosphotransferring activity from mainly ATP to cognate NDPs generating nucleoside triphosphates (NTPs). (2) Autophosphorylation activity from ATP and GTP. (3) Protein kinase (phosphotransferring) activity phosphorylating proteins such as myelin basic protein. Both subunits have been cloned, expressed in E. coli, and purified to homogeneity [PMID 9488696]. nucleoside diphosphate kinase A has been crystallized [PMID 11835509]. While NDP kinase can function to provide NTPs as a housekeeping enzyme, it also has some other functions. NDK-A and -B were shown to be identical to the tumor suppressor proteins nm23-H1 and nm23-H2, respectively. The proteins have been demonstrated to be powerful metastasis suppressors [PMID 2509941, 7916650, 9513729, 11776896, 11319942, 11918081]. In addition, the proteins may play a role in signal transduction [PMID 12848342, 12848341]. The enzyme has been found as a key molecule in breast tumor angiogenesis [PMID 18851697]. Mutations in the genes were linked to several types of tumors [PMID 2015608, 11960382, 12452062, 12174914, 12405283, 12137595].
   enzyme: Nucleoside diphosphate kinase 6, encoded by NME6

Genes (15): IMPDH1, IMPDH2, GMPS, GUK1, NME3, NME5, O60361, NME7, NME1, NME2, NME4, NME6, RRM1, RRM2, RRM2B

Pathway name: superpathway of guanosine nucleotides de novo biosynthesis I

Identifier: PWY-7228
Pathway class: Purine Nucleotide De Novo Biosynthesis
Sub-pathways: guanosine deoxyribonucleotides de novo biosynthesis I; guanosine ribonucleotides de novo biosynthesis
Linked pathways: IMP -> Inosine-5'-phosphate Biosynthesis
Expected taxonomic range: Archaea; Eukaryota; Bacteria
